Organism: Lactococcus lactis subsp. cremoris (strain MG1363)

Sub-pathway: UMP from uracil
Step 1 of 1: Uracil phosphoribosyltransferase, gene upp (llmg_2176), UniProt P50926, EC 2.4.2.9
  UMP + diphosphate = 5-phospho-alpha-D-ribose 1-diphosphate + uracil [RHEA:13017]
  Cofactors: Mg(2+)
  Regulation: Allosterically activated by GTP.
  Function: Catalyzes the conversion of uracil and 5-phospho-alpha-D-ribose 1-diphosphate (PRPP) to UMP and diphosphate.
  Evidence for the pathway: by sequence model

Sub-pathway: UMP from uridine
Step 1 of 1: Uridine kinase, gene udk (llmg_0762), UniProt A2RJB4, EC 2.7.1.48
  uridine + ATP = UMP + ADP + H(+) [RHEA:16825]
  cytidine + ATP = CMP + ADP + H(+) [RHEA:24674]
  Location: Cytoplasm
  Evidence for the pathway: by sequence model

Pathway: UMP biosynthesis via salvage pathway (pyrimidine metabolism) in Lactococcus lactis subsp. cremoris (strain MG1363).
